diphthamide biosynthesis II (eukaryotes)

Organisms with evidence: Pyrococcus horikoshii, Saccharomyces cerevisiae
Source: MetaCyc

Identifier: PWY-7546
Pathway class: Diphthamide Biosynthesis
Expected taxonomic range: Eukaryota

Steps:
1. S-adenosyl-L-methionine + an L-histidine-[translation elongation factor 2] => a 2-[(3S)-3-amino-3-carboxypropyl]-L-histidine-[translation elongation factor 2] + S-methyl-5'-thioadenosine + H+ (EC 2.5.1.108; RXN-11371)
   enzyme: 2-(3-amino-3-carboxypropyl)histidine synthase [Pyrococcus horikoshii], encoded by dph2 (PH1105); cofactors: a [4Fe-4S] iron-sulfur cluster
   enzyme: 2-(3-amino-3-carboxypropyl)histidine synthase [Saccharomyces cerevisiae], encoded by DPH3 (YBL071W-A) + DPH2 (YKL191W) + DPH1 (YIL103W)
2. 4 S-adenosyl-L-methionine + a 2-[(3S)-3-amino-3-carboxypropyl]-L-histidine-[translation elongation factor 2] => a diphthine methyl ester-[translation elongation factor 2] + 4 S-adenosyl-L-homocysteine + 3 H+ (EC 2.1.1.314; RXN-15775)
   enzyme: diphthine synthase [Saccharomyces cerevisiae], encoded by DPH5 (YLR172C)
3. a diphthine methyl ester-[translation elongation factor 2] + H2O => a diphthine-[translation elongation factor 2] + methanol + H+ (EC 3.1.1.97; RXN-15776)
   enzyme: methylated diphthine methylhydrolase [Saccharomyces cerevisiae], encoded by DPH7 (YBR246W)
4. a diphthine-[translation elongation factor 2] + ammonium + ATP => H+ + a diphthamide-[translation elongation factor 2] + AMP + diphosphate (EC 6.3.1.14; DIPHTINE--AMMONIA-LIGASE-RXN)
   enzyme: diphthine—ammonia ligase [Saccharomyces cerevisiae], encoded by DPH6 (YLR143W); located in cytosol

Genes (7): dph2, DPH3, DPH2, DPH1, DPH5, DPH7, DPH6
